Flavonol-3-O-B-D-Glucosides (cpd27078) in ModelSEED biochemistry

formula C21H11O8R9, charge 0; SMILES *c1c(*)c(*)c(-c2oc3c(*)c(*)c(*)c(*)c3c(=O)c2O[C@@H]2O[C@H](CO)[C@@H](O)[C@H](O)[C@H]2O)c(*)c1*

Synonyms: a flavonol 3-O-beta-D-glucoside; a flavonol-3-O-beta-D-glucoside; flavonol 3-O-beta-D-glucosides

MetaCyc Flavonol-3-O-B-D-Glucosides; ChEBI 16816

Formed in:
- Flavonols + UDP-GLUCOSE <=> UDP + Flavonol-3-O-B-D-Glucosides (rxn19708, EC 2.4.1.91)
- UDP-glucose + Flavonols <=> UDP + Flavonol-3-O-B-D-Glucosides (rxn44497)
Consumed in:
- Malonyl-CoA + Flavonol-3-O-B-D-Glucosides <=> CoA + Flavonol-3-O-6-O-Malonyl-B-D-Glu (rxn17450, EC 2.3.1.116)
- Flavonol-3-O-B-D-Glucosides + UDP-GLUCOSE <=> UDP + H+ + Flavonol-glucosyl-glucosides (rxn17584, EC 2.4.1.239)
- UDP-glucose + Flavonol-3-O-B-D-Glucosides <=> UDP + H+ + Flavonol-glucosyl-glucosides (rxn42188, EC 2.4.1.239)
- H2O + Flavonol-3-O-B-D-Glucosides <=> D-Glucose + Flavanols (rxn46940)
- UDP-L-rhamnose + Flavonol-3-O-B-D-Glucosides <=> UDP + H+ + Flavonol-3-O-L-Rham-16-D-Glus (rxn49484)